1-O-hexadecyl-2-acetyl-3-(9Z)-octadecenoyl-sn-glycerol (cpd40664) in ModelSEED biochemistry

formula C39H74O5, charge 0; SMILES CCCCCCCC/C=C\CCCCCCCC(=O)OC[C@@H](COCCCCCCCCCCCCCCCC)OC(C)=O; InChIKey OBAWASFTPOOJOU-CFFKTVTHSA-N

Synonyms: (2R)-2-acetoxy-3-(hexadecyloxy)propyl (9Z)-octadec-9-enoate; 3-oleoyl-HAG

ChEBI 76055

Formed in:
- 1,2-(9Z-octadecenoyl)-sn-glycero-3-phosphocholine + 1-O-hexadecyl-2-acetyl-sn-glycerol <=> 1-O-hexadecyl-2-acetyl-3-(9Z)-octadecenoyl-sn-glycerol + (9Z-octadecenoyl)-sn-glycero-3-phosphocholine (rxn50859)
- Oleoyl-CoA + 1-O-hexadecyl-2-acetyl-sn-glycerol <=> CoA + 1-O-hexadecyl-2-acetyl-3-(9Z)-octadecenoyl-sn-glycerol (rxn51297)